ZNFX1: pathway-derived functional interactions
Reactome functional interaction network. Organism: Homo sapiens.

- ZNFX1 is acted on by [expression control, same complex] SIN3A.
- ZNFX1 is acted on by [expression control] IRF3.
- ZNFX1 is functionally linked, without direction, to [same complex, shared input] UBE3A.
- ZNFX1 is functionally linked, without direction, to [same complex] HDAC1, HDAC2, RBBP4, RBBP7, SAP18, SAP30, SIN3B.